gamma-L-glutamyl-[BtrI ACP] (cpd42526) in ModelSEED biochemistry

Formed in:
- ATP + L-Glutamate + holo-[BtrI ACP] <=> ADP + Phosphate + gamma-L-glutamyl-[BtrI ACP] (rxn53603)
Consumed in:
- H+ + gamma-L-glutamyl-[BtrI ACP] <=> CO2 + 4-aminobutanoyl-[BtrI ACP] (rxn53605)